# 1-Acyl-sn-glycero-3-phosphocholine
KEGG compound C04230
Also called: 1-Acyl-sn-glycerol-3-phosphocholine; alpha-Acylglycerophosphocholine; 2-Lysolecithin; 2-Lysophosphatidylcholine; 1-Acylglycerophosphocholine

## Properties
- Formula: C9H20NO7PR

## Reactions
- Phosphatidylcholine + H2O <=> 1-Acyl-sn-glycero-3-phosphocholine + Carboxylate (R01313, EC 3.1.1.4)
- Phosphatidylcholine + H2O <=> 1-Acyl-sn-glycero-3-phosphocholine + Fatty acid (R01315, EC 3.1.1.4)
- Phosphatidylcholine + H2O <=> 1-Acyl-sn-glycero-3-phosphocholine + Arachidonate (R01317, EC 3.1.1.4)
- Acyl-CoA + 1-Acyl-sn-glycero-3-phosphocholine <=> CoA + Phosphatidylcholine (R01318, EC 2.3.1.23)
- Phosphatidylcholine + Sterol <=> 1-Acyl-sn-glycero-3-phosphocholine + Steryl ester (R02114, EC 2.3.1.43)
- 1-Acyl-sn-glycero-3-phosphocholine + H2O <=> sn-Glycero-3-phosphocholine + Fatty acid (R02746, EC 3.1.1.5)
- 2-Acyl-sn-glycero-3-phosphocholine <=> 1-Acyl-sn-glycero-3-phosphocholine (R03334, EC 5.4.1.1)
- Phosphatidylcholine + Dolichol <=> Acyldolichol + 1-Acyl-sn-glycero-3-phosphocholine (R04227, EC 2.3.1.83)
- Phosphatidylcholine + H2O <=> 1-Acyl-sn-glycero-3-phosphocholine + Linoleate (R07064, EC 3.1.1.4)
- 1-Acyl-sn-glycero-3-phosphocholine + H2O <=> sn-Glycero-3-phosphocholine + Carboxylate (R07291, EC 3.1.1.5)
- Phosphatidylcholine + H2O <=> 1-Acyl-sn-glycero-3-phosphocholine + (9Z,12Z,15Z)-Octadecatrienoic acid (R07859, EC 3.1.1.4)

## Pathways
- Glycerophospholipid metabolism (map00564)
- Efferocytosis (map04148)
- Choline metabolism in cancer (map05231)

## Networks
- Efferocytosis (nt06535)

## Classification
- Compounds with biological roles > Lipids > Phospholipids > Glycerophospholipids
- Lipids > GP  Glycerophospholipids > GP01 Glycerophosphocholines > GP0105 Monoacylglycerophosphocholines

## Comment
- Generic compound in reaction hierarchy

## Cross-references
- PubChem: 6900
